JURGEN_LED7_ALL-TISSUE_ROOT_UP
Arabidopsis thaliana, PlantGSEA

LED 7 (up; all tissues) in root tissue cluster (Arabidopsis) (TableS4 PubmedID:15918878)

Collection: Literature

Genes (44):
- AIP2 (RING/U-box superfamily protein)
- AT1G04990 (Zinc finger C-x8-C-x5-C-x3-H type family protein)
- AT1G18470 (Transmembrane Fragile-X-F-associated protein)
- AT4G13100 (RING/U-box superfamily protein)
- AT4G16190 (Papain family cysteine protease)
- AT5G48560 (basic helix-loop-helix (bHLH) DNA-binding superfamily protein)
- AT5G57150 (basic helix-loop-helix (bHLH) DNA-binding superfamily protein)
- AT5G59450 (GRAS family transcription factor)
- AT5G66070 (RING/U-box superfamily protein)
- bZIP19 (Basic-leucine zipper (bZIP) transcription factor family protein)
- BZIP25 (basic leucine zipper 25)
- BZIP60 (basic region/leucine zipper motif 60)
- CBF1 (C-repeat/DRE binding factor 1)
- CDF1
- CRF6 (cytokinin response factor 6)
- DEAR3 (DREB and EAR motif protein 3)
- FBH3 (basic helix-loop-helix (bHLH) DNA-binding superfamily protein)
- GBF3 (G-box binding factor 3)
- HAT22 (Homeobox-leucine zipper protein family)
- KNAT5 (homeobox protein knotted-1-like 5)
- MYB50 (myb domain protein 50)
- MYB61 (myb domain protein 61)
- MYB7 (myb domain protein 7)
- MYBR1 (myb domain protein r1)
- NAC001 (NAC domain containing protein 1)
- NAC032 (NAC domain containing protein 32)
- NAC047 (NAC domain containing protein 47)
- NAC13 (NAC domain protein 13)
- PERK13 (root hair specific 10)
- RAP2.6 (uncharacterized protein)
- Rap2.6L (uncharacterized protein)
- RHA1
- RHA2A (RING-H2 finger A2A)
- RHL41 (C2H2-type zinc finger family protein)
- RSL4 (root hair defective 6-like 4)
- SCL8 (SCARECROW-like 8)
- SPL7 (squamosa promoter binding protein-like 7)
- TGA1 (bZIP transcription factor family protein)
- TLP1 (tubby like protein 1)
- TLP2 (tubby like protein 2)
- tny (Integrase-type DNA-binding superfamily protein)
- WRKY47 (WRKY family transcription factor)
- ZFP6 (zinc finger protein 6)
- ZFP7 (zinc finger protein 7)
